T0AM (cpd22936) in ModelSEED biochemistry

formula C14H16NO2, charge 1, mass 229.0; SMILES [NH3+]CCc1ccc(Oc2ccc(O)cc2)cc1; InChIKey OVUVNKDANCKDCK-UHFFFAOYSA-O

Synonyms: p-(p-(2-aminoethyl)phenoxy)phenol; phenol, 4-(4-(2-aminoethyl)phenoxy)-; thyronamine

MetaCyc CPD-11406

Formed in:
- 3-iodothyronamine + Donor-H2 <=> H+ + I- + Acceptor + T0AM (rxn22354)
- 3'-iodothyronamine + Donor-H2 <=> H+ + I- + Acceptor + T0AM (rxn22356)
Consumed in:
- T0AM => T3 (rxn20972)